Reaction: O-butanoyl-(R)-carnitine [side 1] = O-butanoyl-(R)-carnitine [side 2]
Mass and charge balanced. Transport between compartments.

The same reaction in each source database:
- BiGG: Butyryl carnitine [extracellular] = Butyryl carnitine [cytosol]
- BiGG: Butyryl carnitine [cytosol] = Butyryl carnitine [peroxisome]
- BiGG: Butyryl carnitine [mitochondrion] = Butyryl carnitine [cytosol]
- BiGG: Butyryl carnitine [model boundary] = Butyryl carnitine [extracellular]
- Rhea: O-butanoyl-(R)-carnitine(in) = O-butanoyl-(R)-carnitine(out)
- VMH: butyryl carnitine [cytosol] => butyryl carnitine [extracellular]
- VMH: butyryl carnitine [extracellular] => butyryl carnitine [cytosol]
- VMH: butyryl carnitine [peroxisome] => butyryl carnitine [cytosol]
- VMH: butyryl carnitine [cytosol] => butyryl carnitine [mitochondrion]

Names: Transport of butyryl carnitine into the extra cellular space; Transport of Bytyrylcarnitine from Peroxisomes; Transport of bytyrylcarnitine into mitochondrial matrix; Exchange reaction for butyryl carnitine

Source identifiers: BiGG C4CRNe, BiGG C4tcx, BiGG C4tmc, BiGG EX_c4crn_e, Rhea 74331, VMH C4CRNe, VMH C4CRNtr, VMH C4tcx, VMH C4tmc
MetaNetX MNXR96415
